1-6-beta-D-Glucan (cpd21762) in ModelSEED biochemistry

formula C12H20O11R2, charge 0; SMILES *OC[C@H]1O[C@@H](OC[C@H]2O[C@@H](O*)[C@H](O)[C@@H](O)[C@@H]2O)[C@H](O)[C@@H](O)[C@@H]1O

Synonyms: (1,6-beta-D-glucosyl)(n); (1,6-beta-D-glucosyl)(n+1); (1,6-beta-D-glucosyl)(n-1); a 1,6-beta-D-glucan

MetaCyc 1-6-beta-D-Glucan

Formed in:
- UDP-glucose + 1-6-beta-D-Glucan <=> UDP + 1-6-beta-D-Glucan (rxn60804)
Consumed in:
- 1-6-beta-D-Glucan <=> Oligomers-Of-16beta-D-Glucans (rxn17990, EC 3.2.1.75)